Reaction: CO2 + Aliphatic oxo acid = 3-Alkylmalic acid
Not balanced or not checked.

The same reaction in each source database:
- KEGG: 3-Alkylmalic acid <=> Aliphatic oxo acid + CO2
- ModelSEED: 3-Alkylmalic acid = CO2 + H+ + Aliphatic oxo acid

Names: 3-alkylmalate oxidoreductase (decarboxylating); R08682
EC numbers: 1.1.1.-
Source identifiers: KEGG R08682, ModelSEED rxn14088
MetaNetX MNXR112198
